Reaction: (S)-malate + menaquinone-8 = menaquinol-8 + oxaloacetate
Mass and charge balanced.
Compounds:
- (S)-malate (MNXM1107192; chebi:15589), C4H4O5, charge -2, SMILES O=C([O-])C[C@H](O)C(=O)[O-]
- menaquinone-8 (MNXM1370054; chebi:44027), C51H72O2, charge 0, SMILES CC(C)=CCC/C(C)=C/CC/C(C)=C/CC/C(C)=C/CC/C(C)=C/CC/C(C)=C/CC/C(C)=C/CC/C(C)=C/CC1=C(C)C(=O)C2=C(C=CC=C2)C1=O
- menaquinol-8 (MNXM1368770; chebi:61684), C51H74O2, charge 0, SMILES CC(C)=CCC/C(C)=C/CC/C(C)=C/CC/C(C)=C/CC/C(C)=C/CC/C(C)=C/CC/C(C)=C/CC/C(C)=C/CC1=C(C)C(O)=C2C=CC=CC2=C1O
- oxaloacetate (MNXM46; chebi:16452), C4H2O5, charge -2, SMILES O=C([O-])CC(=O)C(=O)[O-]

The same reaction in each source database:
- Rhea: menaquinone-8 + (S)-malate = menaquinol-8 + oxaloacetate
- ModelSEED: L-Malate + Menaquinone 8 = Oxaloacetate + Menaquinol 8
- VMH: L-malate + Menaquinone 8 => Oxaloacetate + Menaquinol 8

Names: Malate dehydrogenase (menaquinone 8 as acceptor); MDH3
EC numbers: 1.1.99.16 (Transferred entry: 1.1.5.4)
Source identifiers: Rhea 29087, ModelSEED rxn08901, VMH MDH3
MetaNetX MNXR195501
